D-alanyl-D-alanine-adding enzyme (UDP-N-acetylmuramoyl-tripeptide--D-alanyl-D-alanine ligase, murF, UniProt P11880)

Organism: Escherichia coli K-12
EC: 6.3.2.10

Function
Involved in ATP binding. Involved in cell wall formation. Catalyzes the final step in the synthesis of UDP-N-acetylmuramoyl-pentapeptide, the precursor of murein.

Reactions catalysed
UDP-N-Acetylmuramoyl-L-alanyl-D-γ-glutamyl-meso-2,6-diaminopimelate + D-Alanyl-D-alanine + Adenosine triphosphate => Adenosine diphosphate + Phosphate + Hydrogen Ion + UDP-N-acetyl-α-D-muramoyl-L-alanyl-γ-D-glutamyl-meso-2,6-diaminopimeloyl-D-alanyl-D-alanine
UDP-N-Acetylmuramoyl-L-alanyl-D-γ-glutamyl-meso-2,6-diaminopimelate + D-Alanyl-D-alanine + Adenosine triphosphate => N-Acetylmuramoyl-L-alanyl-D-glutamyl-L-lysyl-D-alanyl-D-alanine-diphosphoundecaprenyl-N-acetylglucosamine + Adenosine diphosphate + Phosphate + Hydrogen Ion

Reactions it takes part in
UDP-N-acetylmuramoyl-tripeptide--D-alanyl-D-alanine ligase => D-alanyl-D-alanine-adding enzyme